Caption: Synthetic pathway for compound 9.
Paper: Eco-Friendly Synthesis, Biological Evaluation, and In Silico Molecular Docking Approach of Some New Quinoline Derivatives as Potential Antioxidant and Antibacterial Agents. Ahmed M. El-Saghier, et al. Front Chem. 2021;9:679967. PMC8222571, F4
Pathway figure: Eco-Friendly Synthesis, Biological Evaluation, and In Silico Molecular Docking Approach of Some New Quinoline Derivatives as Potential Antioxidant and Antibacterial Agents
